PUR regulon
Shewanella oneidensis MR-1, RegPrecise 3

Biological process: Purine metabolism
Regulator family: [Other]
Regulog: PUR - Shewanellaceae
Regulator type: Transcription factor
Size: 9 genes in 4 operons
Method: comparative genomics reconstruction; positions are relative to the first gene's start codon

Regulated operons:
Operon guaB-guaA
  Site: TATAATCCCGCCGCAATATT at -59 (score 4.5)
  guaB (SO_3293): Inosine-5'-monophosphate dehydrogenase (EC 1.1.1.205)
  guaA (SO_3292): GMP synthase [glutamine-hydrolyzing] (EC 6.3.5.2)
Operon purE-purK
  Site: TATTATTCTGCGCCATGATG at -113 (score 4.8)
  purE (SO_3554): Phosphoribosylaminoimidazole carboxylase catalytic subunit (EC 4.1.1.21)
  purK (SO_3555): Phosphoribosylaminoimidazole carboxylase ATPase subunit (EC 4.1.1.21)
Operon purM-purN
  Site: TAGAATACGGCCGCATAAAA at -31 (score 5.6)
  purM (SO_2760): Phosphoribosylformylglycinamidine cyclo-ligase (EC 6.3.3.1)
  purN (SO_2761): Phosphoribosylglycinamide formyltransferase (EC 2.1.2.2)
Operon gcvT-gcvH-gcvP
  Site: TATAATTTCGCCGCATTTTA at -228 (score 5.6)
  gcvT (SO_0779): Aminomethyltransferase (glycine cleavage system T protein) (EC 2.1.2.10)
  gcvH (SO_0780): Glycine cleavage system H protein
  gcvP (SO_0781): Glycine dehydrogenase [decarboxylating] (glycine cleavage system P protein) (EC 1.4.4.2)
